Type: protein
Organism: Homo sapiens

Curated causal relations that act on it:
- CDK1 (Cyclin-dependent kinase 1) down-regulates the activity of [this protein] by phosphorylation.
  Evidence (PMID 23217712; Homo sapiens): (D) Phosphorylation of [this protein] by Cdk1 is independent of Ssa1 T36. Thereby, both Cdk1 and Pho85can promote [this protein] degradation, though under distinct circumstances.

Regulated entity: CLN3
Identifier: Q13286
Protein name: Battenin